N-carbamoyl-L-aspartate amidohydrolase
KEGG reaction R00484

[Equation]
N-Carbamoyl-L-aspartate + H2O <=> L-Aspartate + CO2 + Ammonia

[Compounds]
- H2O (C00001, H2O)
- CO2 (C00011, CO2)
- Ammonia (C00014, NH3)
- L-Aspartate (C00049, C4H7NO4)
- N-Carbamoyl-L-aspartate (C00438, C5H8N2O5)

[Substrate-product pairs]
- L-Aspartate / N-Carbamoyl-L-aspartate (RC00064)

[Pathways]
- Alanine, aspartate and glutamate metabolism (map00250)
- Metabolic pathways (map01100)

[Enzymes]
- ureidosuccinase (EC 3.5.1.7)

[Cross-references]
- RHEA: 14368
